# PROX1
Organism: Homo sapiens
Identifier: Q92786
Protein name: Prospero homeobox protein 1

Regulation collected from pathway and interaction resources:
- CRBN+CUL4A+DDB1+RBX1 complex inhibits PROX1 [SIGNOR; PMID 36433955]
- NR2F2 (COUP transcription factor 2) activates PROX1 [SignaLink3; PMID 23345397]
- PAX6 (Paired box protein Pax-6) activates PROX1 [SPIKE; PMID 11069887]
- PRKAA2 (5'-AMP-activated protein kinase catalytic subunit alpha-2) inhibits PROX1 [SIGNOR; PMID 36433955]
- PRKAB1 (5'-AMP-activated protein kinase subunit beta-1) inhibits PROX1 [SIGNOR; PMID 36433955]
- Signalling regulators without a cited paper, each activates PROX1: CEACAM1 [Wang]
- PAX6 (Paired box protein Pax-6) induces transcription of PROX1 [GEREDB, Pavlidis2021, TRRUST, DoRothEA confidence D; PMID 11554737, 12128206, 26138486]
- SOX18 (Transcription factor SOX-18) induces transcription of PROX1 [ExTRI, GEREDB, NTNU.Curated; PMID 18931657, 20360386]
- AR (Androgen receptor) regulates transcription of PROX1 [HTRIdb; PMID 20610535]
- EPAS1 (Endothelial PAS domain-containing protein 1) induces transcription of PROX1 [Pavlidis2021; PMID 23395615]
- HEY1 (Hairy/enhancer-of-split related with YRPW motif protein 1) represses transcription of PROX1 [ExTRI, TRRUST, DoRothEA confidence D; PMID 22719258]
- HIF1A (Hypoxia-inducible factor 1-alpha) induces transcription of PROX1 [ExTRI, NTNU.Curated, Pavlidis2021; PMID 23395615]
- NFKB1 (Nuclear factor NF-kappa-B p105 subunit) induces transcription of PROX1 [TRRUST, DoRothEA confidence D; PMID 19901262]
- RELA (Transcription factor p65) induces transcription of PROX1 [TRRUST, DoRothEA confidence D; PMID 19901262]
- STAT5A (Signal transducer and activator of transcription 5A) induces transcription of PROX1 [ExTRI, NTNU.Curated; PMID 22719258]
- TP53 (Cellular tumor antigen p53) induces transcription of PROX1 [ExTRI, NTNU.Curated; PMID 22827438]
- TRIM28 (Transcription intermediary factor 1-beta) regulates transcription of PROX1 [PAZAR; PMID 17542650]
- hsa-miR-181a-5p targets the mRNA of PROX1 [miRTarBase; PMID 20558617, 25706394]
- hsa-miR-140 targets the mRNA of PROX1 [miRTarBase; PMID 33987369]
- hsa-miR-340-5p targets the mRNA of PROX1 [miRTarBase; PMID 34495369]
- Phosphorylation at Ser79 by PRKAB1 [SIGNOR; PMID 36433955]; PRKAA2 [SIGNOR; PMID 36433955]
- Binding partners, no direction known: CTBP2 [InnateDB, Lit-BM-17; PMID 21988832]; ESRRG [HINT, HPRD; PMID 33961781, 15604093]; NR5A2 [HINT, HPRD, IntAct; PMID 15205472, 16488887]; RORA [HPRD, InnateDB; PMID 15604093]

Intercellular roles and location: intracellular
SignaLink pathways: Nuclear hormone receptor